microRNA: hsa-miR-4447
Species: Homo sapiens
Database: miRTarBase
Content: experimentally tested microRNA to target interactions; genes are those of the organism named

Weak evidence from HITS-CLIP, PMID 19536157 (6):
MAPK8IP2, MAZ, ELN, SLFN12, SCRT1, SDK2

Weak evidence from HITS-CLIP, PMID 23313552 (3):
ATXN2, FOLR1, PPP1R10

Weak evidence from HITS-CLIP, PMID 23824327 (8):
ZNF701, TXNRD3, KLHL12, HSPA14, ACOX1, WNT16, TRMT9B, TXNL4B

Weak evidence from HITS-CLIP, PMID 24906430 (3):
EP300, PYGO1, SPRY4

Weak evidence from HITS-CLIP, PMID 27418678 (3):
AMPD3 MAF ZC3H12D

Weak evidence from HITS-CLIP, PMID 28735896 (1):
MRNIP

Weak evidence from PAR-CLIP, PMID 20371350 (6):
ANKRD13B, KDM6B, PEG10, PRELP, RPP25, VPS37D

Weak evidence from PAR-CLIP, PMID 21572407 (2):
TJAP1, RIMOC1

Weak evidence from PAR-CLIP, PMID 22100165 (1):
CBARP

Weak evidence from PAR-CLIP, PMID 22291592 (1):
PADI1

Weak evidence from PAR-CLIP, PMID 23446348 (7):
ZBTB47, ZNF799, NACC2, GDI1, DFFA, KCNE3, HNRNPA0

Weak evidence from PAR-CLIP, PMID 23592263 (90):
- HDGF (heparin binding growth factor)
- RGP1 (RGP1 partner of RAB6A GEF complex)
- LAMC1 (laminin subunit gamma 1)
- RPS6KA4 (ribosomal protein S6 kinase A4)
- FEM1A (fem-1 homolog A)
- SUV39H1 (SUV39H1 histone lysine methyltransferase)
- SIX5 (SIX homeobox 5)
- MIDN (midnolin)
- FSTL4 (follistatin like 4)
- TMEM50A (transmembrane protein 50A)
- GNB2 (G protein subunit beta 2)
- PRRC2B (proline rich coiled-coil 2B)
- TXLNA (taxilin alpha)
- CYP2W1 (cytochrome P450 family 2 subfamily W member 1)
- TM9SF3 (transmembrane 9 superfamily member 3)
- MID1IP1 (MID1 interacting protein 1)
- MTHFR (methylenetetrahydrofolate reductase)
- CHAC1 (ChaC glutathione specific gamma-glutamylcyclotransferase 1)
- B4GALT5 (beta-1,4-galactosyltransferase 5)
- PIN1 (peptidylprolyl cis/trans isomerase, NIMA-interacting 1)
- GFER (growth factor, augmenter of liver regeneration)
- PLEKHA3 (pleckstrin homology domain containing A3)
- RUSF1 (RUS family member 1)
- NAA50 (N-alpha-acetyltransferase 50, NatE catalytic subunit)
- DYRK2 (dual specificity tyrosine phosphorylation regulated kinase 2)
- SUMO1 (small ubiquitin like modifier 1)
- PIEZO1 (piezo type mechanosensitive ion channel component 1 (Er blood group))
- TEX261 (testis expressed 261)
- ZNF385A (zinc finger protein 385A)
- GPAT4 (glycerol-3-phosphate acyltransferase 4)
- BRPF1 (bromodomain and PHD finger containing 1)
- COX10 (cytochrome c oxidase assembly factor heme A:farnesyltransferase COX10)
- CALR (calreticulin)
- CSTF2 (cleavage stimulation factor subunit 2)
- SF3B3 (splicing factor 3b subunit 3)
- CAPN15 (calpain 15)
- CCNY (cyclin Y)
- GRINA (glutamate ionotropic receptor NMDA type subunit associated protein 1)
- GXYLT2 (glucoside xylosyltransferase 2)
- EFNA3 (ephrin A3)
- QSOX2 (quiescin sulfhydryl oxidase 2)
- TBC1D28 (TBC1 domain family member 28)
- POLD3 (DNA polymerase delta 3, accessory subunit)
- RCE1 (Ras converting CAAX endopeptidase 1)
- SIX3 (SIX homeobox 3)
- ABCC6 (ATP binding cassette subfamily C member 6)
- DDA1 (DET1 and DDB1 associated 1)
- VSIR (V-set immunoregulatory receptor)
- RREB1 (ras responsive element binding protein 1)
- FASTK (Fas activated serine/threonine kinase)
- FOSL1 (FOS like 1, AP-1 transcription factor subunit)
- LRP3 (LDL receptor related protein 3)
- STMN3 (stathmin 3)
- FGFR4 (fibroblast growth factor receptor 4)
- STOML3 (stomatin like 3)
- ASCL2 (achaete-scute family bHLH transcription factor 2)
- CAMK2A (calcium/calmodulin dependent protein kinase II alpha)
- RHOXF2B (Rhox homeobox family member 2B)
- THSD4 (thrombospondin type 1 domain containing 4)
- SLC35H1 (solute carrier family 35 member H1)
- PTPRF (protein tyrosine phosphatase receptor type F)
- MEF2D (myocyte enhancer factor 2D)
- RICTOR (RPTOR independent companion of MTOR complex 2)
- DDX39B (DExD-box helicase 39B)
- B3GALNT2 (beta-1,3-N-acetylgalactosaminyltransferase 2)
- NDOR1 (NADPH dependent diflavin oxidoreductase 1)
- PEDS1-UBE2V1 (PEDS1-UBE2V1 readthrough)
- DLGAP3 (DLG associated protein 3)
- GATAD2A (GATA zinc finger domain containing 2A)
- PEDS1 (plasmanylethanolamine desaturase 1)
- MEX3A (mex-3 RNA binding family member A)
- SLC4A2 (solute carrier family 4 member 2)
- PLEC (plectin)
- MYH11 (myosin heavy chain 11)
- SETD1B (SET domain containing 1B, histone lysine methyltransferase)
- KMT2D (lysine methyltransferase 2D)
- SHOC2 (SHOC2 leucine rich repeat scaffold protein)
- PKNOX2 (PBX/knotted 1 homeobox 2)
- PKM (pyruvate kinase M1/2)
- UBE2V1 (ubiquitin conjugating enzyme E2 V1)
- IGFBP4 (insulin like growth factor binding protein 4)
- SPATA6 (spermatogenesis associated 6)
- PLA2G2C (phospholipase A2 group IIC)
- MTHFD2 (methylenetetrahydrofolate dehydrogenase (NADP+ dependent) 2, methenyltetrahydrofolate cyclohydrolase)
- FARSA (phenylalanyl-tRNA synthetase subunit alpha)
- HEMK1 (HemK methyltransferase 1, mitochondrial release factors N(5)-glutamine)
- DDX6 (DEAD-box helicase 6)
- NACC1 (nucleus accumbens associated 1)
- BCL7A (BAF chromatin remodeling complex subunit BCL7A)
- RAB15 (RAB15, member RAS oncogene family)

Weak evidence from PAR-CLIP, PMID 24398324 (1):
CREB3L2

Weak evidence from PAR-CLIP, PMID 26701625 (43):
PTPN6 USP12 MSN NAB2 CTXN1 PRSS8 SMTN PHLDA3 NLE1 AP2M1 E2F4 CASTOR2 ZBTB46 CNOT12 ZFP36 ONECUT3 PLD3 UBL5 MAP4 SIN3A TCF3 PSAP ATPAF1 PLEKHM1 DGCR8
EFNB1 SENP2 UBE2Z SMOX CD276 CNBP TMEM54 ZC3H7B HLA-C SFN TFAP4 PFN1 DOT1L FBXL18 SLC25A23 DCAKD ARL4C MAP1S

Weak evidence from PAR-CLIP, PMID 27292025 (4):
- RNF40 (ring finger protein 40)
- SLC10A3 (solute carrier family 10 member 3)
- TLN1 (talin 1)
- TMEM184B (transmembrane protein 184B)
